Relations between molecules in a Homo sapiens pathway from INOH.
Pathway Commons derived these pairs by rule from the database's reactions. Any PMIDs belong to those reactions, and may not test the pair. Where INOH names a whole class, such as kinases, every member is listed, tested or not.

- Found in complexes with one another: SMAD1, SMAD4 [PMID 10232991, 10775259, 11752591, 14681455, 15871923, 16123801 and 1 more].
- Found in complexes with one another: SMAD2, SMAD4 [PMID 9389648, 10199400, 11752591, 14681455, 15871923, 16123801 and 5 more].
- Found in complexes with one another: SMAD3, SMAD4 [PMID 9732876, 10220381, 10575014, 10942775, 11432852, 11752591 and 11 more].
- Found in complexes with one another: SMAD4, SMAD5 [PMID 11752591, 15871923, 16123801].
- Found in complexes with one another: SMAD4, SMAD9 [PMID 11752591, 15871923, 16123801].

Genes (6): SMAD1, SMAD2, SMAD3, SMAD4, SMAD5, SMAD9

Pathway: Gene expression of smad7 by R-smad:smad4 ( TGF-beta_super_family_signaling_pathway(canonical) )